BirA regulon
Clostridium difficile 630, RegPrecise 3

Biological process: Biotin biosynthesis
Effector: Biotin
Regulator family: BirA
Regulator locus tag: CD3558
Regulog: BirA - Clostridia-2
Regulator type: Transcription factor
Regulation mode: repressor
Size: 4 genes in 2 operons
Method: comparative genomics reconstruction; positions are relative to the first gene's start codon

Regulated operons:
- bioY-yhfS-yhfT. Site: ATGTAAAC-(16)-GTTGACAA at -132 (score 8.2). Genes: bioY (CD2971): Substrate-specific component BioY of biotin ECF transporter; yhfS (CD2970): Acetyl-CoA acetyltransferase (EC 2.3.1.9); yhfT (CD2969): Long-chain-fatty-acid--CoA ligase (EC 6.2.1.3).
- bioB. Sites: TAGTAAAC-(16)-GTTGACCA at -108 (score 7.8); AAGTAAAC-(16)-GTTGACAA at -44 (score 8.2). Genes: bioB (CD0297): Biotin synthase (EC 2.8.1.6).
